Kinetic measurements of one enzymatic reaction
Homo sapiens: hypoxia-inducible factor-proline dioxygenase (EC 1.14.11.29), EGLN1 (Q9GZT9). Source: A genetic mechanism for Tibetan high-altitude adaptation (PMID 25129147).
  - forward direction; tissue blood
  - forward direction; tissue blood; recombinant; pH 7.8, 37 °C; Km(2-Oxoglutarate) 1.3e-06 ± 3e-07 M, Km(DLDLEMPAYIPMDDDFQL) 1.3e-05 ± 3e-06 M

Reaction: O2 + 2-Oxoglutarate + DLDLEMPAYIPMDDDFQL <-> CO2 + Succinate + DALDLEMLA-(4-hydroxy-L-proline)-YISMDDDFQL (SABIO-RK)